Pathway figure: Multiple event model for B-cell lymphomagenesis
Paper: B-cell receptor signaling as a driver of lymphoma development and evolution. Carsten U. Niemann, et al. Semin Cancer Biol. ;23(6):410-421. PMC4208312, F4
Candidate Homo sapiens genes, from OCR of the figure and alias matching: BCR, AXL, PTEN, BLNK, SYK, LYN, BTK, PLCG2, MALT1, CARD11, BCL10, MTOR, CD19

Caption: Multiple event model for B-cell lymphomagenesis. The BCR pathway as depicted in . Antigenic drive is considered as an initiating event (green). Mutations within the CD79B part of the BCR that increase the response to antigenic drive (blue). Activating mutations (red) and loss of function mutations (yellow) in downstream signal transduction components may confer antigen independent pro-survival signaling and are considered tertiary events. Please see text and - for details on which events are implicated in which types of B-cell malignancies.
